Mitochondrial pathway: Nucleotide synthesis and processing
Species: Mus musculus
Database: MitoCarta3.0 (Rath et al. 2021, PMID:33174596)
Parent terms: is a Nucleotide metabolism

Members (23):
- Ak2 (adenylate kinase 2): (intermembrane space)
- Ak3 (adenylate kinase 3): (matrix)
- Ak4 (adenylate kinase 4): (matrix)
- Cmpk2 (cytidine/uridine monophosphate kinase 2): (matrix)
- Dguok (deoxyguanosine kinase): (matrix)
- Dhodh (dihydroorotate dehydrogenase): (inner membrane)
- Dut (deoxyuridine triphosphatase): (matrix)
- Fhit (fragile histidine triad gene): (matrix)
- Guk1 (guanylate kinase 1): (matrix)
- Hint1 (histidine triad nucleotide binding protein 1)
- Nme3 (NME/NM23 nucleoside diphosphate kinase 3): (outer membrane)
- Nme4 (NME/NM23 nucleoside diphosphate kinase 4): (inner membrane)
- Nme6 (NME/NM23 nucleoside diphosphate kinase 6): (matrix)
- Nt5dc2 (5'-nucleotidase domain containing 2): (matrix)
- Nt5m (5',3'-nucleotidase, mitochondrial): (matrix)
- Nudt2 (nudix hydrolase 2): (matrix)
- Nudt5 (nudix hydrolase 5)
- Nudt9 (nudix hydrolase 9): (matrix)
- Paics (phosphoribosylaminoimidazole carboxylase, phosphoribosylaminoribosylaminoimidazole, succinocarboxamide synthetase): (matrix)
- Sucla2 (succinate-Coenzyme A ligase, ADP-forming, beta subunit): (matrix)
- Suclg1 (succinate-CoA ligase, GDP-forming, alpha subunit): (matrix)
- Suclg2 (succinate-Coenzyme A ligase, GDP-forming, beta subunit): (matrix)
- Tk2 (thymidine kinase 2, mitochondrial): (matrix)
